4-oxalomesaconate (keto form) (cpd16739) in ModelSEED biochemistry

formula C7H3O7, charge -3, mass 199.0

BiGG omaketo

Formed in:
- O2 + Gallate <=> 2 H+ + 4-oxalomesaconate (keto form) (rxn12706)
Consumed in:
- 4-oxalomesaconate (keto form) <=> 4-Carboxy-2-hydroxyhexa-2,4-dienedioate (rxn12709, EC 5.3.3.10)